Reaction: NADH (MNXM10) + 2 H(+) (MNXM1) + benzoate (MNXM217) + acetate (MNXM26) = (E)-cinnamate (MNXM1371727) + NAD(+) (MNXM8) + 2 H2O (WATER)
Mass and charge balanced.
Compounds:
- NADH (MNXM10; chebi:57945), C21H27N7O14P2, charge -2, SMILES NC(=O)C1=CN([C@@H]2O[C@H](COP(=O)([O-])OP(=O)([O-])OC[C@H]3O[C@@H](N4C=NC5=C4N=CN=C5N)[C@H](O)[C@@H]3O)[C@@H](O)[C@H]2O)C=CC1
- H(+) (MNXM1; mnx:PROTON), H, charge 1, SMILES [H+]
- benzoate (MNXM217; chebi:16150), C7H5O2, charge -1, SMILES O=C([O-])C1=CC=CC=C1
- acetate (MNXM26; chebi:30089), C2H3O2, charge -1, SMILES CC(=O)[O-]
- (E)-cinnamate (MNXM1371727; chebi:15669), C9H7O2, charge -1, SMILES O=C([O-])/C=C/C1=CC=CC=C1
- NAD(+) (MNXM8; chebi:57540), C21H26N7O14P2, charge -1, SMILES NC(=O)C1=CC=C[N+]([C@@H]2O[C@H](COP(=O)([O-])OP(=O)([O-])OC[C@H]3O[C@@H](N4C=NC5=C4N=CN=C5N)[C@H](O)[C@@H]3O)[C@@H](O)[C@H]2O)=C1
- H2O (WATER; mnx:WATER), H2O, charge 0, SMILES [H]O[H]

The same reaction in each source database:
- KEGG: Benzoate + Acetate + NADH + H+ <=> trans-Cinnamate + 2 H2O + NAD+
- MetaCyc: trans-cinnamate + NAD+ + 2 H2O => benzoate + acetate + NADH + 2 H+
- ModelSEED: NADH + Acetate + 2 H+ + Benzoate = 2 H2O + NAD + (E)-Cinnamate

Names: R01426; R_R01426_p

Source identifiers: KEGG R01426, MetaCyc RXN-9336, ModelSEED rxn01039, ModelSEED rxn31419
MetaNetX MNXR106986
